Organism: Homo sapiens
Source: CORUM
Cell line: RINm5F cells
Purification: coimmunoprecipitation; confocal microscopy
Reference: PMID 12464600

Subunits (2):
- ARRB2 (arrestin beta 2): Beta-arrestin-2
- C5AR1 (complement C5a receptor 1): C5a anaphylatoxin chemotactic receptor 1

Complex: ARRB2-C5AR1 complex
The human complement 5a (C5a) anaphylatoxin receptor (CD88) is a G protein-coupled receptor involved in innate host defense and inflammation. Upon agonist binding, C5a receptor (C5aR) undergoes rapid phosphorylation on the six serine residues present in the C-terminal region followed by desensitization and internalization. C5aR activation is able to promote a loose association with beta-arrestins, but phosphorylation of either Ser(334)/Ser(338) or Ser(327)/Ser(338) is necessary and sufficient for the formation of a persistent complex. C5aR endocytosis was inhibited by the expression of the dominant negative mutants of dynamin (K44E) and beta-arrestin 1 (beta-arr 1-(319-418)-EGFP). Thus, the results suggest that the C5aR is internalized via a pathway dependent on beta-arrestin, clathrin, and dynamin (PMID: 12464600).
Functions: G protein-coupled receptor internalization; G protein-coupled receptor signaling pathway; regulation of signal transduction by receptor internalization; complement component C5a signaling pathway; clathrin-dependent endocytosis
